Caption: Potential interaction loop among mitochondrial function, the Ca2+/CaMK signaling pathway, and the ROCK pathway. FDCA inhibited hypoxia-induced PASMC proliferation, migration, and contraction by restoring mitochondrial function, reducing [Ca2+]i, and inhibiting the Ca2+/CaMK activity and the ROCK pathway activity.
Paper: Fasudil Dichloroacetate Alleviates SU5416/Hypoxia-Induced Pulmonary Arterial Hypertension by Ameliorating Dysfunction of Pulmonary Arterial Smooth Muscle Cells. Ping Liu, et al. Drug Des Devel Ther. 2021;15:1653-1666. PMC8076841, F8
Pathway figure: Fasudil Dichloroacetate Alleviates SU5416/Hypoxia-Induced Pulmonary Arterial Hypertension by Ameliorating Dysfunction of Pulmonary Arterial Smooth Muscle Cells
